Nootkatol (cpd17904) in ModelSEED biochemistry

formula C15H24O, charge 0; SMILES C=C(C)[C@@H]1CCC2=C[C@@H](O)C[C@@H](C)[C@]2(C)C1; InChIKey GFNWRKNVTHDNPV-UXOAXIEHSA-N

Synonyms: (+)-nootkatol; (+)-trans-nootkatol; beta-nootkatol; trans-nootkatol

KEGG C17915; MetaCyc CPD-21400

Formed in:
- O2 + (+)-Valencene + Reduced flavin <=> H2O + H+ + Flavin + Nootkatol (rxn40818)
Consumed in:
- O2 + Nootkatol + Reduced flavin <=> 2 H2O + H+ + Flavin + Nootkatone (rxn42743)